3,5-Dihydroxyanisole (cpd25711) in ModelSEED biochemistry

formula C7H8O3, charge 0, mass 140.0; SMILES COc1cc(O)cc(O)c1; InChIKey HDVRLUFGYQYLFJ-UHFFFAOYSA-N

Synonyms: 5-Methoxyresorcinol; 5-methoxyresorcinol; Flamenol; Phloroglucinol monomethyl ether; flamenol; phloroglucinol monomethyl ether

MetaCyc CPD-9494

Formed in:
- S-Adenosyl-L-methionine + Phloroglucinol <=> S-Adenosyl-homocysteine + H+ + 3,5-Dihydroxyanisole (rxn25310)
Consumed in:
- S-Adenosyl-L-methionine + 3,5-Dihydroxyanisole <=> S-Adenosyl-homocysteine + H+ + 1-Hydroxy-3,5-dimethoxybenzene (rxn25311)